Caption: Possible mechanism for the H. pylori-induced apoptotic signaling pathway. The apoptosis-triggering protein(s) attaches to the host cell surface and then stimulates the death receptors through unknown systems. Stimulation of the death receptors induces apoptosis through sequential induction of caspase-8 activity, proapoptotic proteins Bad and Bid, caspase-9 activity, and caspase-3 activity. Under the serum-supplemented condition, expression of antiapoptotic factors of H. pylori would presumably increase, leading to activation of antiapoptotic pathways of the host cell. Antiapoptotic substances, such as growth factors, would also be responsible for inhibition of H. pylori-mediated apoptosis.
Paper: Apoptotic Signaling Pathway Activated by Helicobacter pylori Infection and Increase of Apoptosis-Inducing Activity under Serum-Starved Conditions. Keigo Shibayama, et al. Infect Immun. 2001 May;69(5):3181-3189. PMC98275, F5
Pathway figure: Possible mechanism for the H
